Organism: Homo sapiens
Location: Sarcoplasmic reticulum lumen
General function: Involved in calcium ion binding
Specific function: May play a role in the regulation of calcium sequestration or release in the SR of skeletal and cardiac muscle
Domains: Hist_rich_Ca-bd (PF10529)

Associated metabolites:
Calcium

References:
PMID 15489334, PMID 2037293

Protein: Sarcoplasmic reticulum histidine-rich calcium-binding protein (gene HRC, UniProt P23327, HMDBP08007, locus 19q13.3)